A lipid-related gene of Saccharomyces cerevisiae S288c (LIPID MAPS Proteome Database).

EC Number: 3.6.3.1;
Catalytic Activity: ATP + H(2)O + phospholipid(Side 1) = ADP + phosphate + phospholipid(Side 2).
Function: This magnesium-dependent enzyme catalyzes the hydrolysis of ATP coupled with the transport of phospholipids (Potential). Leads to neomycin-resistance when overexpressed. Required for traffic between late Golgi and early endosomes
Function: This magnesium-dependent enzyme catalyzes the hydrolysis of ATP coupled with the transport of phospholipids (Potential). Leads to neomycin-resistance when overexpressed. Required for traffic between late Golgi and early endosomes. {ECO:0000269 PubMed:15314152, ECO:0000305}.
Similarity: Belongs to the cation transport ATPase (P-type) (TC 3.A.3) family. Type IV subfamily
Similarity: Belongs to the cation transport ATPase (P-type) (TC 3.A.3) family. Type IV subfamily. {ECO:0000305}.
Subcellular Location: Endosome membrane {ECO:0000269 PubMed:15314152}; Multi-pass membrane protein {ECO:0000269 PubMed:15314152}. Golgi apparatus membrane {ECO:0000269 PubMed:15314152}; Multi-pass membrane protein {ECO:0000269 PubMed:15314152}.
Subcellular Location: Endosome membrane ; Multi-pass membrane protein . Golgi apparatus membrane ; Multi-pass membrane protein .
Subunit: Interacts with MON2
Subunit: Interacts with MON2. {ECO:0000269 PubMed:15314152}.
GO function: ATPase activity, coupled to transmembrane movement of ions, phosphorylative mechanism (ISS); ATP binding (IEA); cation-transporting ATPase activity (IEA); magnesium ion binding (IEA); phospholipid-translocating ATPase activity (ISS)
GO process: endocytosis (IMP); ion transmembrane transport (ISS); phospholipid translocation (ISS); protein transport (IEA); retrograde vesicle-mediated transport, Golgi to ER (IMP); vacuole organization (IMP)
GO component: endosome (IDA); Golgi apparatus (IDA); Golgi membrane (IDA); integral component of membrane (IEA)
Domains: ATPase_P-typ_transduc_dom_A; Cation_transp_P_typ_ATPase; HAD-like domain; P-type ATPase, cytoplasmic domain N; P-type ATPase, phosphorylation site; P-type ATPase, subfamily IV

The entry described above is NEO1, putative aminophospholipid-translocating P4-type ATPase NEO1 (Saccharomyces cerevisiae S288c).